Type: protein
Organism: Homo sapiens

Targets:
[this protein] up-regulates Neurite_outgrowth (phenotype) (indirect). PMID 25533347
[this protein] up-regulates Neuron_migration (phenotype) (indirect). PMID 28505103
[this protein] up-regulates the activity of DOCK1 by binding. PMID 25533347
[this protein] up-regulates the activity of ELMO2 by binding. PMID 25533347
[this protein] up-regulates the activity of PREX1 by binding. PMID 25533347
[this protein] down-regulates the activity of Polycomb repressive complex 1 (complex) by binding. PMID 25519132

Regulator: AUTS2
Identifier: Q8WXX7
Protein name: Autism susceptibility gene 2 protein